# L-alanine zwitterion
Type: small molecule
Organism: Homo sapiens
Identifier: CHEBI:57972

Curated causal relations that act on it:
- TPO (Thyroid peroxidase) up-regulates the quantity of L-alanine zwitterion (small molecule) by chemical modification.
  Evidence (PMID 28153798; Homo sapiens): The synthesis of T3 and T4 is achieved through the transfer of an iodophenoxyl group from a MIT or DIT residue called a "donor" onto a DIT residue called an "acceptor". TPO seems to be primarily responsible for catalyzing the oxidations of iodotyrosines.
- 3,5-diiodo-L-tyrosine (small molecule) up-regulates the quantity of L-alanine zwitterion (small molecule) as its precursor.
  Evidence (PMID 28153798; Homo sapiens): The synthesis of T3 and T4 is achieved through the transfer of an iodophenoxyl group from a MIT or DIT residue called a "donor" onto a DIT residue called an "acceptor". TPO seems to be primarily responsible for catalyzing the oxidations of iodotyrosines.
- 3-iodo-L-tyrosine (small molecule) up-regulates the quantity of L-alanine zwitterion (small molecule) as its precursor.
  Evidence (PMID 28153798; Homo sapiens): The synthesis of T3 and T4 is achieved through the transfer of an iodophenoxyl group from a MIT or DIT residue called a "donor" onto a DIT residue called an "acceptor". TPO seems to be primarily responsible for catalyzing the oxidations of iodotyrosines.